Gpr68: innate immunity interactions
Curated in InnateDB. Organism: Mus musculus.

Gpr68 interacts with Irf8 (physical association; Gpr68 dna). chromatin immunoprecipitation array, macrophage, ascites, PMID 21731497